A KEGG ortholog group

Pathways:
Homologous recombination (map03440)

Functional classification:
KEGG Orthology (KO) > Brite Hierarchies > Protein families: genetic information processing > Ubiquitin system
KEGG Orthology (KO) > Brite Hierarchies > Protein families: genetic information processing > DNA repair and recombination proteins
Enzymes > 2. Transferases > 2.3  Acyltransferases > 2.3.2  Aminoacyltransferases > 2.3.2.27  RING-type E3 ubiquitin transferase
Ubiquitin system > Ubiquitin ligases (E3) > Atypical E3
DNA repair and recombination proteins > Eukaryotic type > DSBR (double strand breaks repair) > HR (homologous recombination) > SMC5-SMC6 complex

This ortholog is non-structural maintenance of chromosomes element 1.
KEGG ortholog K22817
Symbol: NSMCE1, NSE1
EC: 2.3.2.27

Genes in model organisms:
Homo sapiens (human): NSMCE1
Mus musculus (house mouse): Nsmce1
Drosophila melanogaster (fruit fly): Nse1
Saccharomyces cerevisiae (budding yeast): NSE1
Arabidopsis thaliana (thale cress): emb1379
Rattus norvegicus (rat): Nsmce1
Danio rerio (zebrafish): nsmce1
Schizosaccharomyces pombe (fission yeast): nse1
Oryza sativa japonica (Japanese rice): 4349672, 4351390

References:
Harvey SH et al. Coordination of DNA damage responses via the Smc5/Smc6 complex. Mol Cell Biol 24:662-74 (2004) doi:10.1128/MCB.24.2.662–674.2004
